yaaU
Escherichia coli K-12 MG1655, RegulonDB 14.5

Location: 45807-47138, forward strand
Promoter sequences: the transcription start is the capital letter

Genes in order:
1. yaaU (b0045): putative transporter YaaU

Transcription units:
- yaaU, from promoter yaaUp (sigma54), start -215 from yaaU, sequence cacattgttgtgaaggccgatgctgataaacaggcgctggagctgctggtgaaagcgtgcCccgcaggtctgtacaagaag. Weak evidence.
